A KEGG ortholog group

Functional classification
  KEGG Orthology (KO) > Brite Hierarchies > Protein families: genetic information processing > Ribosome biogenesis
  Enzymes > 2. Transferases > 2.1  Transferring one-carbon groups > 2.1.1  Methyltransferases > 2.1.1.226  23S rRNA (cytidine1920-2'-O)-methyltransferase
  Enzymes > 2. Transferases > 2.1  Transferring one-carbon groups > 2.1.1  Methyltransferases > 2.1.1.227  16S rRNA (cytidine1409-2'-O)-methyltransferase
  Ribosome biogenesis > Prokaryotic type > rRNA modification factors > 16S rRNA modification factors
  Ribosome biogenesis > Prokaryotic type > rRNA modification factors > 23S rRNA modification factors

This ortholog is 23S rRNA (cytidine1920-2'-O)/16S rRNA (cytidine1409-2'-O)-methyltransferase.
KEGG ortholog K06442
Symbol: tlyA
EC: 2.1.1.226, 2.1.1.227

Genes in model organisms
  Arabidopsis thaliana (thale cress): AT3G25470
  Bacillus subtilis subsp. subtilis 168: yqxC
  Oryza sativa japonica (Japanese rice): 4350198
  Mycobacterium tuberculosis H37Rv: tlyA
  Synechocystis sp. PCC 6803: slr0950

Cross-references
  COG: COG1189

References
  Wren BW et al. Characterization of a haemolysin from Mycobacterium tuberculosis with homology to a virulence factor of Serpulina hyodysenteriae. Microbiology 144 ( Pt 5):1205-11 (1998) PMID:9611795
  Johansen SK et al. Capreomycin binds across the ribosomal subunit interface using tlyA-encoded 2'-O-methylations in 16S and 23S rRNAs. Mol Cell 23:173-82 (2006) doi:10.1016/j.molcel.2006.05.044
